9-methylanthracene
Rattus norvegicus, Comparative Toxicogenomics Database, MeSH C046962

9-methylanthracene binds to protein:
- Ahr (PMID 3024361)

9-methylanthracene results in increased activity of protein:
- Ahr (PMID 17941746)
